Reaction: 2 Maltotetraose <-> D-Glucose + Maltoheptaose (SABIO-RK)
MetaNetX Reaction: MNXR130599

Pyrobaculum aerophilum: 4-alpha-glucanotransferase (EC 2.4.1.25), PAE1209 (Q8ZXM0). Source: Amylomaltase of Pyrobaculum aerophilum IM2 produces thermoreversible starch gels (PMID 16151092).
  Maltotetraose + Maltotetraose => Maltoheptaose + D-Glucose; rate law Michaelis-Menten; recombinant; pH 6.7, 80 °C; kcat 51.2 ± 1.8 s^-1, concentration(Maltotetraose) 0 to 0.05 M, kcat/Km(Maltotetraose) 2.4e+04 M^-1 s^-1, Km(Maltotetraose) 0.0021 ± 0.0004 M